Reaction: H2O + L-Serine-phosphoethanolamine <-> Ethanolamine phosphate + Serine (SABIO-RK)
Pathways: Glycerophospholipid metabolism
KEGG Reaction: R02817